sep00350 in Staphylococcus epidermidis ATCC 12228
Subsystem of Genome-scale metabolic model of Staphylococcus epidermidis ATCC 12228 (BioModels MODEL2012220002), a genome-scale metabolic model of Staphylococcus epidermidis ATCC 12228. It holds 5 reactions and 3 genes.

reaction | equation | compartment | EC | gene rule | PMID
ALCD2x: Alcohol dehydrogenase (ethanol) | Ethanol + NAD+ <=> Acetaldehyde + H+ + NADH | cytosol | 1.1.1.1, 1.1.1.71 | NP_763930.1 | -
ACALD: Acetaldehyde dehydrogenase (acetylating) | Acetaldehyde + CoA + NAD+ <=> Acetyl-CoA + H+ + NADH | cytosol | 1.2.1.10 | NP_764061.1 | -
HSTPT: Histidinol-phosphate transaminase | L-Glutamate + 3-(Imidazol-4-yl)-2-oxopropyl phosphate => 2-Oxoglutarate + L-Histidinol phosphate | cytosol | 2.6.1.9 | NP_764059.1 | -
PHETA1: Phenylalanine transaminase | 2-Oxoglutarate + L-Phenylalanine <=> L-Glutamate + Phenylpyruvate | cytosol | 2.6.1.1, 2.6.1.5, 2.6.1.57, 2.6.1.9, 2.6.1.42, 2.6.1.58 | NP_764059.1 | -
TYRTA: Tyrosine transaminase | 2-Oxoglutarate + L-Tyrosine <=> 3-(4-Hydroxyphenyl)pyruvate + L-Glutamate | cytosol | 2.6.1.1, 2.6.1.5, 2.6.1.57, 2.6.1.9 | NP_764059.1 | -